Fluocortolone 21-pivalate
KEGG drug D07973
Also called: Fluocortolone pivalate; Ultradil (TN)

[Properties]
- Formula: C27H37FO5
- Exact mass: 460.2625
- Mol weight: 460.58

[Efficacy]
- Anti-inflammatory, Glucocorticoid receptor agonist

[Targets]
- NR3C1 (GR)

[Pathways of the targets]
- Neuroactive ligand-receptor interaction (hsa04080)

[Class]
- Anti-inflammatory
- DG01955  Corticosteroid
- DG02068  Glucocorticoid

[Classification]
- Anatomical Therapeutic Chemical (ATC) classification > C CARDIOVASCULAR SYSTEM > C05 VASOPROTECTIVES > C05A AGENTS FOR TREATMENT OF HEMORRHOIDS AND ANAL FISSURES FOR TOPICAL USE > C05AA Corticosteroids > C05AA08 Fluocortolone
- Anatomical Therapeutic Chemical (ATC) classification > D DERMATOLOGICALS > D07 CORTICOSTEROIDS, DERMATOLOGICAL PREPARATIONS > D07A CORTICOSTEROIDS, PLAIN > D07AC Corticosteroids, potent (group III) > D07AC05 Fluocortolone
- Anatomical Therapeutic Chemical (ATC) classification > D DERMATOLOGICALS > D07 CORTICOSTEROIDS, DERMATOLOGICAL PREPARATIONS > D07X CORTICOSTEROIDS, OTHER COMBINATIONS > D07XC Corticosteroids, potent, other combinations > D07XC05 Fluocortolone
- Anatomical Therapeutic Chemical (ATC) classification > H SYSTEMIC HORMONAL PREPARATIONS, EXCL. SEX HORMONES AND INSULINS > H02 CORTICOSTEROIDS FOR SYSTEMIC USE > H02A CORTICOSTEROIDS FOR SYSTEMIC USE, PLAIN > H02AB Glucocorticoids > H02AB03 Fluocortolone
- Drug groups > Anti-inflammatory > DG01955  Corticosteroid > DG02068  Glucocorticoid > DG00295  Fluocortolone
- Target-based classification of drugs > Nuclear receptors > Estrogen like receptors > 3-Ketosteroid receptor > NR3C1 (GR)

[Comment]
- Prednisolone derivative
- ATC code: C05AA08 D07AC05 D07XC05 H02AB03
- Chemical structure group: DG00295

[Cross-references]
- CAS: 29205-06-9
- PubChem: 96024668
- ChEBI: 177427
- LigandBox: D07973
- J-GLOBAL: J250.794C
